One subsystem of papla-GEM, a genome-scale metabolic model of Papiliotrema laurentii: 10 reactions and 9 genes.

- 4-hydroxybenzoate + hexaprenyl diphosphate -> 3-hexaprenyl-4-hydroxybenzoic acid + diphosphate in the mitochondrion. hydroxybenzoate octaprenyltransferase (EC 2.5.1.39), encoded by PAPLA_00457.
- 2-hexaprenyl-6-methoxyphenol + oxygen -> 2-hexaprenyl-6-methoxy-1,4-benzoquinone + H2O in the mitochondrion. 2-hexaprenyl-6-methoxyphenol monooxygenase (EC 1.14.13.-, 2.1.1.114, 2.1.1.201, 2.1.1.64, 2.7.-.-), encoded by PAPLA_02366 and PAPLA_05126 and PAPLA_06261 and PAPLA_04409 and PAPLA_04581 and PAPLA_04074.
- 2-hexaprenyl-6-methoxy-1,4-benzoquinone + S-adenosyl-L-methionine -> 2-hexaprenyl-6-methoxy-3-methyl-1,4-benzoquinone + H+ + S-adenosyl-L-homocysteine in the mitochondrion. 2-hexaprenyl-6-methoxy-1,4-benzoquinone methyltransferase (EC 1.14.13.-, 2.1.1.114, 2.1.1.201, 2.1.1.64, 2.7.-.-), encoded by PAPLA_02366 and PAPLA_05126 and PAPLA_06261 and PAPLA_04409 and PAPLA_04581 and PAPLA_04074.
- 2-hexaprenyl-6-methoxy-3-methyl-1,4-benzoquinone + H+ + NADH + oxygen -> 2-hexaprenyl-5-hydroxy-6-methoxy-3-methyl-1,4-benzoquinone + H2O + NAD in the mitochondrion. quinone oxidoreductase (EC 1.14.13.-, 2.1.1.114, 2.1.1.201, 2.1.1.64, 2.7.-.-), encoded by PAPLA_02366 and PAPLA_05126 and PAPLA_06261 and PAPLA_04409 and PAPLA_04581 and PAPLA_04074.
- 2-hexaprenyl-5-hydroxy-6-methoxy-3-methyl-1,4-benzoquinone + H+ + S-adenosyl-L-methionine -> S-adenosyl-L-homocysteine + ubiquinol-6 in the mitochondrion. hexaprenyldihydroxybenzoate methyltransferase (EC 1.14.13.-, 2.1.1.114, 2.1.1.201, 2.1.1.64, 2.7.-.-), encoded by PAPLA_02366 and PAPLA_05126 and PAPLA_06261 and PAPLA_04409 and PAPLA_04581 and PAPLA_04074.
- 3-hexaprenyl-4,5-dihydroxybenzoic acid + S-adenosyl-L-methionine -> 3-hexaprenyl-4-hydroxy-5-methoxybenzoic acid + H+ + S-adenosyl-L-homocysteine in the mitochondrion. S-adenosyl-L-methionine:3-hexaprenyl-4,5-dihydroxylate O-methyltransferase (EC 1.14.13.-, 2.1.1.114, 2.1.1.201, 2.1.1.64, 2.7.-.-), encoded by PAPLA_02366 and PAPLA_05126 and PAPLA_06261 and PAPLA_04409 and PAPLA_04581 and PAPLA_04074.
- 2-oxoadipic acid + L-glutamate <-> 2-oxoglutarate + L-2-aminoadipate in the cytoplasm. 2-aminoadipate transaminase (EC 2.6.1.39, 2.6.1.57, 2.6.1.7), encoded by PAPLA_04670.
- 2-oxoglutarate + L-phenylalanine <-> keto-phenylpyruvate + L-glutamate in the cytoplasm. phenylalanine transaminase (EC 2.6.1.39, 2.6.1.57), encoded by PAPLA_03757.
- 3-(4-hydroxyphenyl)pyruvate + L-glutamate <-> 2-oxoglutarate + L-tyrosine in the cytoplasm. tyrosine transaminase (EC 2.6.1.39, 2.6.1.57), encoded by PAPLA_03757.
- 2-oxoglutarate + L-tryptophan -> indole-3-pyruvate + L-glutamate in the cytoplasm. tryptophan transaminase (EC 2.6.1.39, 2.6.1.57), encoded by PAPLA_03757.

Subsystem: Ubiquinone and other terpenoid-quinone biosynthesis